RHEA:33507: sphinganine-1-phosphate aldolase

Enzyme classification: EC 4.1.2.27, sphinganine-1-phosphate aldolase
Equation: sphing-4-enine 1-phosphate = (2E)-hexadecenal + phosphoethanolamine
Left side:
- sphing-4-enine 1-phosphate [sphingosine 1-phosphate(1−)]: CHEBI:60119; formula C18H37NO5P, charge -1; SMILES CCCCCCCCCCCCC/C=C/[C@@H](O)[C@@H]([NH3+])COP(=O)([O-])[O-]
Right side:
- (2E)-hexadecenal [trans-hexadec-2-enal]: CHEBI:17585; formula C16H30O, charge 0; SMILES CCCCCCCCCCCCC/C=C/C=O
- phosphoethanolamine [O-phosphonatoethanaminium(1−)]: CHEBI:58190; formula C2H7NO4P, charge -1; SMILES [NH3+]CCOP(=O)([O-])[O-]
Reaction SMILES (left to right): CCCCCCCCCCCCC/C=C/[C@@H](O)[C@@H]([NH3+])COP(=O)([O-])[O-]>>[H]C(=O)/C=C/CCCCCCCCCCCCC.[NH3+]CCOP(=O)([O-])[O-]
Status: approved, chemically balanced.
Cross-references: Reactome R-HSA-428681.4
Specific form of: a sphingoid 1-phosphate = a fatty aldehyde + phosphoethanolamine (RHEA:39999)

Enzymes curated in Swiss-Prot (4 proteins, 4 organisms):
- Homo sapiens (Human): SGPL1, Sphingosine-1-phosphate lyase 1 (O95470; physiological direction left-to-right; experimental; PMID:22784711)
- Mus musculus (Mouse): Sgpl1, Sphingosine-1-phosphate lyase 1 (Q8R0X7; by similarity)
- Pongo abelii (Sumatran orangutan) (Pongo pygmaeus abelii): SGPL1, Sphingosine-1-phosphate lyase 1 (Q5R4G0; by similarity)
- Rattus norvegicus (Rat): Sgpl1, Sphingosine-1-phosphate lyase 1 (Q8CHN6; by similarity)

Literature: PMID:9334171, PMID:31916624
